MNXR102792: PI4PLC 16 0 18 0

Reaction: 1D-myo-inositol 1,4-bisphosphate (MNXM1103941) + Diacylglycerol (homo sapiens, C16:0, C18:0) cytosol (MNXM146143) = Pail4p hs 16 0 18 0 (MNXM147568) + H2O (WATER)
Not balanced or not checked.
Compounds:
- 1D-myo-inositol 1,4-bisphosphate (MNXM1103941; chebi:58282), C6H10O12P2, charge -4, SMILES O=P([O-])([O-])O[C@H]1[C@H](O)[C@@H](O)[C@H](OP(=O)([O-])[O-])[C@@H](O)[C@H]1O
- Diacylglycerol (homo sapiens, C16:0, C18:0) cytosol (MNXM146143; biggM:dag_hs_16_0_18_0)
- Pail4p hs 16 0 18 0 (MNXM147568; biggM:pail4p_hs_16_0_18_0)
- H2O (WATER; mnx:WATER), H2O, charge 0, SMILES [H]O[H]

The same reaction in each source database:
- BiGG PI4PLC_16_0_18_0 (PI4PLC 16 0 18 0): H+ + 1D-myo-Inositol 1,4-bisphosphate + Diacylglycerol (homo sapiens, C16:0, C18:0) cytosol = H2O H2O + Pail4p hs 16 0 18 0[c]
